Spliceosomal A Complex (Spliceosomal A Complex [nucleoplasm])
Signalling relations curated in SPIKE. Organism: Homo sapiens.
Generated from Reactome Spliceosomal_A_Complex__nucleoplasm_1

- Complex with members: DHX38, SRSF4, Spliceosomal E Complex, DNAJC8, SRSF11, U2 snRNP, CDC40